A KEGG ortholog group

Functional classification
KEGG Orthology (KO) > Brite Hierarchies > Protein families: genetic information processing > Membrane trafficking
Membrane trafficking > Others > Rho GTPase associated proteins > Rho guanine nucleotide exchange factors (GEFs)

The ortholog described above: Rho guanine nucleotide exchange factor 15
KEGG ortholog K20687
Symbol: ARHGEF15

Genes in model organisms
Homo sapiens (human): ARHGEF15
Mus musculus (house mouse): Arhgef15
Rattus norvegicus (rat): Arhgef15
Danio rerio (zebrafish): arhgef15a, arhgef15b

Cross-references
GO: 0005089

References
Ogita H et al. EphA4-mediated Rho activation via Vsm-RhoGEF expressed specifically in vascular smooth muscle cells. Circ Res 93:23-31 (2003) doi:10.1161/01.RES.0000079310.81429.C8
